Relations of Homo sapiens ZC3H12C in Comparative Toxicogenomics Database, through Pathway Commons
Pathway Commons computed the links between genes from records about chemicals. Many just mean that two genes share a chemical or a treatment in the cited papers.

ZC3H12C has its expression controlled by NOG [PMID 27188386].
ZC3H12C has its state changed by AQP7 [PMID 11972053, 32406909]; AQP9 [PMID 11972053, 19341753, 32406909]; AS3MT [PMID 28537708, 32406909]; CTSL [PMID 23968587, 32406909]; GSTO1 [PMID 16930657, 32406909]; PNP [PMID 12928150, 19248796, 32406909]; SLCO1B1 [PMID 16479312, 32406909].
ZC3H12C is affected by 17beta-estradiol [PMID 31614463]; 2,2',4,4'-Tetrabromodiphenyl ether [PMID 23146750]; 2-palmitoylglycerol [PMID 37199045]; CGP 52608 [PMID 28238834]; N(alpha)-methyl-L-tryptophan [PMID 31054353]; S-(1,2-dichlorovinyl)-L-cysteine [PMID 35811015]; acrolein [PMID 32699268]; alpha-pinene [PMID 32699268]; aristolochic acid A [PMID 33212167]; arsenite(3-) [PMID 32406909]; benzo[e]pyrene [PMID 30157460]; calcitriol [PMID 16002434]; crocidolite asbestos [PMID 18687144, 25757056]; cyclosporin A [PMID 20106945, 25562108]; dorsomorphin [PMID 27188386]; doxorubicin [PMID 29803840]; entinostat [PMID 26272509, 27188386]; ethyl methanesulfonate [PMID 23649840]; formaldehyde [PMID 23649840]; gallic acid [PMID 34408198]; leflunomide [PMID 28988120]; lipopolysaccharide [PMID 25890327, 35811015]; methapyrilene [PMID 30157460]; methyl methanesulfonate [PMID 23649840]; methylmercury chloride [PMID 28001369].
ZC3H12C is affected by ozone [PMID 32699268]; panobinostat [PMID 26272509, 27188386]; paracetamol [PMID 29067470, 33387578]; silicon dioxide [PMID 25895662]; succimer [PMID 26378955]; sunitinib [PMID 31533062]; testosterone [PMID 33359661]; trichostatin A [PMID 24935251, 26272509, 27188386]; valproic acid [PMID 23179753, 24383497, 25979313, 26272509, 27188386, 28001369 and 2 more]; volatile organic compound [PMID 32699268]; zoledronic acid [PMID 24714768].
ZC3H12C is in a complex with G3BP1; RORA.